MIR548H4 (Homo sapiens): relations recorded in Comparative Toxicogenomics Database

MIR548H4 is affected by 4,4'-sulfonyldiphenol [PMID 31601247]; Arsenic [PMID 25304211]; benzo[e]pyrene [PMID 30157460]; bisphenol A [PMID 31601247]; chromium(6+) [PMID 35101437]; fulvestrant [PMID 31601247]; methapyrilene [PMID 30157460].